A drug group

This drug group is Gadopentetic acid.
KEGG drug group DG01182

## Members
  D08006  Gadopentetic acid (INN)
  D01707  Gadopentetate dimeglumine (JAN/USP)
  D09795  Meglumine gadopentetate (JAN)

## Comment
  ATC code: V08CA01
